Pathway figure: The activity of the EGFR/KRAS signaling pathway in normal and tumor cells
Paper: High-Throughput Screening Strategies for Targeted Identification Small-Molecule Compounds Towards Activated Pathways in Colorectal Cancer. Agnieszka B. Bialkowska, et al. Future Oncol. ;8(3):259-272. PMC3425953, F2
Possible Homo sapiens genes, matched automatically to the figure's text: EGFR, KRAS, BRAF

Caption: The activity of the EGFR/KRAS signaling pathway in normal and tumor cells. Left panel represents the activity of the pathway in the normal intestinal epithelial cells. Right panel shows three models of hyperactivation of EGRF/KRAS pathway in the colorectal cancer cells caused by EGFR copy number increased, KRAS and BRAF mutations, respectively. Red star activation; dashed lines – irrelevant signal.
